Mir362 (MGI:MGI:3619369)
GO-CAM causal activity model. Organism: Mus musculus.

Annotated activities:
- Mir362 acts causally upstream of or within cellular response to ethanol [expression pattern: PMID 19091803]
- Mir362 acts causally upstream of or within cellular response to leukemia inhibitory factor [expression pattern: PMID 20439489]
Other statements:
- Mir362 (part of RISC complex) [direct assay: PMID 23185045]